Ortholog: dihydroanticapsin dehydrogenase
KEGG ortholog K19548
Symbol: bacC
EC: 1.1.1.385

Reactions catalysed:
L-Dihydroanticapsin + NAD+ <=> L-Anticapsin + NADH + H+ (R10917)

Pathways:
Biosynthesis of various antibiotics (map00998)
Metabolic pathways (map01100)
Biosynthesis of secondary metabolites (map01110)

Modules:
Bacilysin biosynthesis, prephenate => bacilysin (M00787)

Functional classification:
Enzymes > 1. Oxidoreductases > 1.1  Acting on the CH-OH group of donors > 1.1.1  With NAD+ or NADP+ as acceptor > 1.1.1.385  dihydroanticapsin dehydrogenase

Genes in model organisms:
Bacillus subtilis subsp. subtilis 168: bacC

Cross-references:
COG: COG1028

References:
Steinborn G et al. bac genes for recombinant bacilysin and anticapsin production in Bacillus host strains. Arch Microbiol 183:71-9 (2005) doi:10.1007/s00203-004-0743-8
Ozcengiz G and Ogulur I. Biochemistry, genetics and regulation of bacilysin biosynthesis and its significance more than an antibiotic. N Biotechnol 32:612-9 (2015) doi:10.1016/j.nbt.2015.01.006
